Localization of aminoacyl-tRNA ligases in the three protein translational compartments

Organism: Plasmodium falciparum 3D7
Source: Malaria Parasite Metabolic Pathways (MPMP)

Category: Genetic Information Processing > Translation

Proteins in the map:
- PF3D7_0913900: arginine--tRNA ligase, putative
- PF3D7_1218600: arginine-tRNA ligase; arginyl-tRNA synthetase
- PF3D7_1015200: cysteine--tRNA ligase, putative
- PF3D7_1349200: glutamate--tRNA ligase, putative
- PF3D7_1357200: glutamate--tRNA ligase
- PF3D7_1331700: glutamine--tRNA ligase, putative
- PF3D7_1225100
- PF3D7_1332900: isoleucine--tRNA ligase, putative
- PF3D7_0828200
- PF3D7_0622800: leucine--tRNA ligase, putative
- PF3D7_1034900
- PF3D7_1005000: methionine--tRNA ligase, putative
- PF3D7_1336900
- PF3D7_1251700: tryptophanyl-tRNA synthetase, putative tryptophan--tRNA ligase, putative
- PF3D7_1117500: tyrosine--tRNA ligase
- PF3D7_0807900: tyrosine--tRNA ligase
- PF3D7_1461900: valine--tRNA ligase, putative
- PF3D7_0311200
- PF3D7_1367700: alanine--tRNA ligase
- PF3D7_0509600
- PF3D7_0211800
- PF3D7_0514300: aspartate--tRNA ligase, putative
- PF3D7_0102900
- PF3D7_1420400: glycine--tRNA ligase
- PF3D7_1445100: histidine--tRNA ligase, putative
- PF3D7_0934000: histidine--tRNA ligase, putative
- PF3D7_1416800: lysine--tRNA ligase, putative
- PF3D7_1350100
- PF3D7_1104000: phenylalanine--tRNA ligase beta subunit
- PF3D7_0109800: phenylalanyl-tRNA synthetase alpha subunit
- PF3D7_1232000: phenylalanine--tRNA ligase
- PF3D7_0603700
- PF3D7_0925300: proline--tRNA ligase, putative
- PF3D7_1213800: prolyl-tRNA synthetase proline--tRNA ligase
- PF3D7_1216000: serine--tRNA ligase, putative
- PF3D7_0717700: serine--tRNA ligase, putative
- PF3D7_1126000: threonine--tRNA ligase
